EC 3.4.24.38: gametolysin (BRENDA)
Reaction: Cleavage of the proline- and hydroxyproline-rich proteins of the Chlamydomonas cell wall; also cleaves azocasein, gelatin and Leu-Trp-Met-/-Arg-Phe-Ala
Class: Hydrolases > Acting on peptide bonds (peptidases) > Metalloendopeptidases
Synonyms: cell wall lytic enzyme, Chlamydomonas cell wall degrading protease, Chlamydomonas reinhardtii metalloproteinase, Gamete autolysin, Gamete lytic enzyme, Gametolysin, GLE, mmp1

Protein:
- Chlamydomonas reinhardtii [Buchanan 1989, Matsuda 1994, Matsuda 2004]
- green alga, wild-type strain 137c; Chlamydomonas reinhardtii [Matsuda 1984, Matsuda 1985, Jaenicke 1987]
- P31178; Chlamydomonas reinhardtii [Cronmiller 2019]

Natural substrates and products:
- Cell wall protein + H2O -> ? (cell wall lytic enzyme, reaction involved in cell fusion during mating of Chlamydomonas reinhardtii gametes); Chlamydomonas reinhardtii [Matsuda 1984]
- Cell wall protein + H2O -> ? (released during agglutination of gametes of opposite mating type); Chlamydomonas reinhardtii [Matsuda 1985]

Substrates and products:
- Chlamydomonas reinhardtii has a second cell wall lytic enzyme, a sporangial autolysin; Chlamydomonas reinhardtii [Jaenicke 1987]
- bovine serum albumin; Chlamydomonas reinhardtii [Matsuda 1985, Jaenicke 1987]
- hemoglobin, casein, poly(Pro) or poly(hydroxyproline); Chlamydomonas reinhardtii [Jaenicke 1987]
- insulin B-chain; Chlamydomonas reinhardtii [Matsuda 1994]
- no substrates are cytochrome c, lysozyme, myoglobin, trypsin inhibitor, ovalbumin; Chlamydomonas reinhardtii [Matsuda 1985]
- alpha-neoendorphin + H2O -> ?; Chlamydomonas reinhardtii [Matsuda 2004]
- azocasein + H2O -> fragments of azocasein (poor substrate); Chlamydomonas reinhardtii [Matsuda 1985]
- Azocoll + H2O -> ?; Chlamydomonas reinhardtii [Jaenicke 1987]
- casein + H2O -> polypeptides derived from casein (alpha- and beta-casein, poor substrate); Chlamydomonas reinhardtii [Matsuda 1985]
- Chlamydomonas cell wall polypeptide + H2O -> ? (2 polypeptides (peptide 2, MW 294000, and 5, MW 215000) of 16 polypeptides, i.e. the NaClO4-insoluble fraction, disintegrates cell wall structure by acting on only a few salt-insoluble components); Chlamydomonas reinhardtii [Matsuda 1985]
- dynorphin(1-13) + H2O -> ?; Chlamydomonas reinhardtii [Matsuda 2004]
- Gelatin + H2O -> ?; Chlamydomonas reinhardtii [Jaenicke 1987]
- Heat-denatured collagen + H2O -> ?; Chlamydomonas reinhardtii [Jaenicke 1987]
- Leu-Trp-Met-Arg-Phe-Ala + H2O -> Leu-Trp-Met + Arg-Phe-Ala + Leu-Trp + Met-Arg-Phe-Ala; Chlamydomonas reinhardtii [Jaenicke 1987]
- Mastoparan + H2O -> ?; Chlamydomonas reinhardtii [Matsuda 2004]
- neurotensin + H2O -> ?; Chlamydomonas reinhardtii [Matsuda 2004]
- Proteins rich in proline and hydroxyproline + H2O -> ?; Chlamydomonas reinhardtii [Jaenicke 1987]
- RNAse A + H2O -> Lower MW polypetides; Chlamydomonas reinhardtii [Matsuda 1985]
- Zoosporangia cell walls + H2O -> ?; Chlamydomonas reinhardtii [Matsuda 1984]
- Zoosporangia cell walls + H2O -> ? (glutaraldehyde-fixed); Chlamydomonas reinhardtii [Matsuda 1985]
- Zoosporangia cell walls + H2O -> ? (selected domains within walls of gametes, zoospores or zoosporangia); Chlamydomonas reinhardtii [Jaenicke 1987]

Metals and ions:
- the enzyme does not contain cobalt or manganese; Chlamydomonas reinhardtii [Matsuda 1985]
- Ca2+ (activation, 0.75-1 mM); Chlamydomonas reinhardtii [Matsuda 1984]
- Ca2+ (slightly stimulates at 0.75-1 mM); Chlamydomonas reinhardtii [Matsuda 2004]
- Mg2+ (activation, 0.75-1 mM); Chlamydomonas reinhardtii [Matsuda 1984]
- Mg2+ (slightly stimulates at 0.75-1 mM); Chlamydomonas reinhardtii [Matsuda 2004]
- Zinc (zinc enzyme, 2.5 gatom zinc/62000 MW enzyme subunit, atomic absorption spectroscopy); Chlamydomonas reinhardtii [Matsuda 1985]

Inhibitors (-):
- chymostatin, antipain, leupeptin; pepstatin A; Chlamydomonas reinhardtii [Jaenicke 1987]
- chymostatin, antipain, leupeptin; pepstatin A; various amino acids, protease inhibitor E-64; Chlamydomonas reinhardtii [Matsuda 1985]
- no inhibition by trypsin inhibitor, 6-aminohexanoic acid; pepstatin A; Chlamydomonas reinhardtii [Matsuda 1984]
- 1,10-phenanthroline; Chlamydomonas reinhardtii [Matsuda 1984, Matsuda 2004]
- 1,10-phenanthroline (0.2 mM, strong); Chlamydomonas reinhardtii [Jaenicke 1987]
- 2,2'-dipyridyl (2 mM); Chlamydomonas reinhardtii [Jaenicke 1987]
- Alpha-macroglobulin; Chlamydomonas reinhardtii [Matsuda 2004]
- alpha2-Macroglobulin; Chlamydomonas reinhardtii [Matsuda 1984]
- Aprotinin; Chlamydomonas reinhardtii [Jaenicke 1987]
- aspartate; Chlamydomonas reinhardtii [Matsuda 1985]
- CDTA; Chlamydomonas reinhardtii [Matsuda 1985]
- Co2+ (above 1-2 mM, native or apoenzyme); Chlamydomonas reinhardtii [Matsuda 1985]
- Cu(CH3COO)2; Chlamydomonas reinhardtii [Matsuda 1985]
- cysteine; Chlamydomonas reinhardtii [Matsuda 1985, Jaenicke 1987]
- diethyldicarbonate; Chlamydomonas reinhardtii [Matsuda 1984]
- EDTA; Chlamydomonas reinhardtii [Matsuda 1984, Matsuda 2004]
- EDTA (0.4 mM, partially reversed by Ca2+ or Mg2+); Chlamydomonas reinhardtii [Jaenicke 1987]
- EDTA (inactivation by dialysis, 1-2 mM Zn2+, Mn2+ or Co2+ restores activity of metall-free apoenzyme to 0.5%, 10% and 50% of native enzyme, respectively, no restoring by Mg2+, Ca2+, Cu2+ or Fe3+; most effectively reversed by Co2+); Chlamydomonas reinhardtii [Matsuda 1985]
- EGTA; Chlamydomonas reinhardtii [Matsuda 1984, Matsuda 2004]
- EGTA (about 25% as effective as EDTA or CDTA); Chlamydomonas reinhardtii [Matsuda 1985]
- glutamate; Chlamydomonas reinhardtii [Matsuda 1985]
- HgCl2; Chlamydomonas reinhardtii [Matsuda 1984, Matsuda 2004]
- histidine; Chlamydomonas reinhardtii [Matsuda 1985, Jaenicke 1987]
- imidazole; Chlamydomonas reinhardtii [Jaenicke 1987]
- iodoacetate; Chlamydomonas reinhardtii [Matsuda 1984]
- Lectin from Canavalia ensiformis (not from Ricinus communis); Chlamydomonas reinhardtii [Jaenicke 1987]
- Mn2+ (above 1-2 mM, native or apoenzyme); Chlamydomonas reinhardtii [Matsuda 1985]
- p-chloromercuribenzoic acid; Chlamydomonas reinhardtii [Matsuda 2004]
- PCMB; Chlamydomonas reinhardtii [Matsuda 1984]
- phosphoramidon; Chlamydomonas reinhardtii [Matsuda 1985]
- phosphoramidon (inhibits at a high concentration); Chlamydomonas reinhardtii [Matsuda 2004]
- phosphoramidon (weak); Chlamydomonas reinhardtii [Jaenicke 1987]
- PMSF; Chlamydomonas reinhardtii [Matsuda 1984, Jaenicke 1987]
- tosyl-Lys chloromethyl ketone (2 mM, less efficient than tosyl-Phe-chloromethyl ketone); Chlamydomonas reinhardtii [Jaenicke 1987]
- tosyl-Phe chloromethyl ketone (i.e. TPCK, 2 mM); Chlamydomonas reinhardtii [Jaenicke 1987]
- Zn2+ (above 1-2 mM, native or apoenzyme); Chlamydomonas reinhardtii [Matsuda 1985]

Function:
- metabolism (gametolysin treatment induces transcriptional activation of cell wall-related genes); Chlamydomonas reinhardtii [Cronmiller 2019]

Expression:
- up-regulated (the mating reaction leads to the activation of gametolysin); Chlamydomonas reinhardtii [Cronmiller 2019]

Localisation:
- extracellular (the enzyme, i.e. r-lysin, is released from periplasmic space during the first few min of mating); Chlamydomonas reinhardtii [Buchanan 1989]
- extracellular (the metalloprotease is released during sexual mating); Chlamydomonas reinhardtii [Cronmiller 2019]
- periplasm; Chlamydomonas reinhardtii [Matsuda 1994]
- periplasm (as inactive precursor molecule of higher MW, i.e. stored lysin or s-lysin); Chlamydomonas reinhardtii [Buchanan 1989]
- periplasm (proenzyme); Chlamydomonas reinhardtii [Matsuda 2004]
- periplasm (sexual signalling induces conversion to lower MW active enzyme and release, i.e. released lysin or r-lysin); Chlamydomonas reinhardtii [Buchanan 1989]

Source tissue:
- isolated from gametes; Chlamydomonas reinhardtii [Matsuda 1985, Buchanan 1989, Jaenicke 1987, Matsuda 1994]
- mating gamete; Chlamydomonas reinhardtii [Matsuda 2004]
- mt+ (predominantly, ) and mt- gametes; Chlamydomonas reinhardtii [Matsuda 1984]
- vegetative cell (proenzyme); Chlamydomonas reinhardtii [Matsuda 2004]

Post-translational modification:
- glycoprotein; Chlamydomonas reinhardtii [Matsuda 1984, Jaenicke 1987]

Subunits:
- the enzyme is found as large aggregates with different molecular masses in culture medium or under low salt concentration, MW 120000, 180000, 220000 and higher; Chlamydomonas reinhardtii [Matsuda 1984]
- x * 60000, Chlamydomonas reinhardtii, SDS-PAGE; Chlamydomonas reinhardtii [Matsuda 1985]
- x * 62000, Chlamydomonas reinhardtii, SDS-PAGE; Chlamydomonas reinhardtii [Matsuda 1984]
- monomer (1 * 67000, Chlamydomonas reinhardtii, SDS-PAGE); Chlamydomonas reinhardtii [Jaenicke 1987]

Molecular weight:
- each gamete mating type contains a single form of enzyme, the s-lysin of m+ is of slightly higher molecular mass than that of m-; Chlamydomonas reinhardtii [Buchanan 1989]
- 49630 Da (mature enzyme); Chlamydomonas reinhardtii [Matsuda 2004]
- 60000 Da (x * 60000, Chlamydomonas reinhardtii, SDS-PAGE); Chlamydomonas reinhardtii [Matsuda 1985]
- 60000-62000 Da (active enzyme secreted into the mating medium); Chlamydomonas reinhardtii [Matsuda 2004]
- 62000 Da (x * 62000, Chlamydomonas reinhardtii, SDS-PAGE); Chlamydomonas reinhardtii [Matsuda 1984]
- 65000 Da (proenzyme); Chlamydomonas reinhardtii [Matsuda 2004]
- 67000 Da (Chlamydomonas reinhardtii, gel filtration); Chlamydomonas reinhardtii [Jaenicke 1987]

pH optimum:
- 7.5; Chlamydomonas reinhardtii [Matsuda 1984, Matsuda 2004]
- 9 (broad); Chlamydomonas reinhardtii [Jaenicke 1987]

pH range:
- 6-11 (about half-maximal activity at pH 6 and 11, about 80% of maximal activity at pH 7 and 10.5); Chlamydomonas reinhardtii [Jaenicke 1987]

Temperature optimum:
- 35 °C; Chlamydomonas reinhardtii [Matsuda 1984, Matsuda 2004]

pH stability:
- 9 (several h stable); Chlamydomonas reinhardtii [Jaenicke 1987]

Thermal stability:
- 50 °C (30 min); Chlamydomonas reinhardtii [Jaenicke 1987]
- 50 °C (5 min); Chlamydomonas reinhardtii [Matsuda 1984]
- 50 °C (inactivation); Chlamydomonas reinhardtii [Matsuda 1984, Jaenicke 1987]

Stability:
- DTT stabilizes; Chlamydomonas reinhardtii [Matsuda 1984]
- Freeze-thawing of cells releases substantial amounts of inactive s-lysin in a soluble form; Chlamydomonas reinhardtii [Buchanan 1989]

Storage:
- -70°C, in Tris-acetate buffer, pH 7.5, 0.2 M NaCl, 2 mM DTT; Chlamydomonas reinhardtii [Matsuda 1984]

Purification:
- 30-140fold; Chlamydomonas reinhardtii [Matsuda 2004]
- freeze-thawing of cells releases substantial amounts of inactive s-lysin in a soluble form; Chlamydomonas reinhardtii [Buchanan 1989]

Application:
- degradation (degrades gametic cell walls, cell walls of vegetative cells and those of mother sporangial cells); Chlamydomonas reinhardtii [Matsuda 2004]

Names used:
- cell wall lytic enzyme; Chlamydomonas reinhardtii [Matsuda 2004]
- g-lysin; Chlamydomonas reinhardtii [Cronmiller 2019]
- Gamete autolysin; Chlamydomonas reinhardtii [Jaenicke 1987, Matsuda 2004]
- Gamete lytic enzyme; Chlamydomonas reinhardtii [Matsuda 2004]
- GLE; Chlamydomonas reinhardtii [Matsuda 2004]
- mmp1; Chlamydomonas reinhardtii [Matsuda 2004]

References:
[Matsuda 1984] Matsuda, Y.; Yamasaki, A.; Saito, T.; Yamaguchi, T. Purification and characterization of cell wall lytic enzyme released by mating gametes of Chlamydomonas reinhardtii (1984), FEBS Lett., 166, 293-297.
[Matsuda 1985] Matsuda, Y.; Saito, T.; Yamaguchi, T.; Kawase, H. Cell wall lytic enzyme released by mating gametes of Chlamydomonas reinhardtii is a metalloprotease and digests the sodium perchlorate-insoluble component of cell wall (1985), J. Biol. Chem., 260, 6373-6377.
[Buchanan 1989] Buchanan, M.J.; Imam, S.H.; Eskue, W.A.; Snell, W.J. Activation of the cell wall degrading protease, lysin, during sexual signalling in Chlamydomonas: the enzyme is stored as an inactive, higher relative molecular mass precursor in the periplasm (1989), J. Cell Biol., 108, 199-207.
[Jaenicke 1987] Jaenicke, L.; Kuhne, W.; Spessert, R.; Wahle, U.; Waffenschmidt, S. Cell-wall lytic enzymes (autolysins) of Chlamydomonas reinhardtii are (hydroxy)proline-specific proteases (1987), Eur. J. Biochem., 170, 485-491.
[Matsuda 1994] Matsuda, Y.; Saito, T.; Taketoshi, T. Two novel endopeptidases released into the medium during mating of gametes of Chlamydomonas reinhardtii (1994), Plant Cell Physiol., 35, 957-961.
[Matsuda 2004] Matsuda, Y.; Kubo, T. Gametolysin (2004), Handbook of Proteolytic Enzymes(Barrett,A. J. ,Rawlings,N. D. ,Woessner,J. F. ,Eds. )Academic Press, 1, 592-595.
[Cronmiller 2019] Cronmiller, E.; Toor, D.; Shao, N.C.; Kariyawasam, T.; Wang, M.H.; Lee, J.H. Cell wall integrity signaling regulates cell wall-related gene expression in Chlamydomonas reinhardtii (2019), Sci. Rep., 9, 12204 .